Organism: Salmonella paratyphi B (strain ATCC BAA-1250 / SPB7)

Member: Cysteine desulfurase IscS, gene iscS (SPAB_00390), UniProt A9N1X5, EC 2.8.1.7
  (sulfur carrier)-H + L-cysteine = (sulfur carrier)-SH + L-alanine [RHEA:43892]
  Cofactors: pyridoxal 5'-phosphate
  Location: Cytoplasm
  Function: Master enzyme that delivers sulfur to a number of partners involved in Fe-S cluster assembly, tRNA modification or cofactor biosynthesis. Catalyzes the removal of elemental sulfur and selenium atoms from cysteine and selenocysteine to produce alanine. Functions as a sulfur delivery protein for Fe-S cluster synthesis onto IscU, an Fe-S scaffold assembly protein, as well as other S acceptor proteins. Also functions as a selenium delivery protein in the pathway for the biosynthesis of selenophosphate.
  Evidence for the pathway: by sequence model
Member: Cysteine desulfuration protein SufE, gene sufE (SPAB_01955), UniProt A9N141
  Location: Cytoplasm
  Function: Participates in cysteine desulfuration mediated by SufS. Cysteine desulfuration mobilizes sulfur from L-cysteine to yield L-alanine and constitutes an essential step in sulfur metabolism for biosynthesis of a variety of sulfur-containing biomolecules. Functions as a sulfur acceptor for SufS, by mediating the direct transfer of the sulfur atom from the S-sulfanylcysteine of SufS, an intermediate product of cysteine desulfuration process.
  Evidence for the pathway: by sequence model
Member: Cysteine desulfurase, gene sufS (SPAB_01956), UniProt A9N142, EC 2.8.1.7, 4.4.1.16
  (sulfur carrier)-H + L-cysteine = (sulfur carrier)-SH + L-alanine [RHEA:43892]
  L-selenocysteine + AH2 = hydrogenselenide + L-alanine + A + H(+) [RHEA:11632]
  Cofactors: pyridoxal 5'-phosphate
  Location: Cytoplasm
  Function: Cysteine desulfurases mobilize the sulfur from L-cysteine to yield L-alanine, an essential step in sulfur metabolism for biosynthesis of a variety of sulfur-containing biomolecules. Component of the suf operon, which is activated and required under specific conditions such as oxidative stress and iron limitation. Acts as a potent selenocysteine lyase in vitro, that mobilizes selenium from L-selenocysteine. Selenocysteine lyase activity is however unsure in vivo.
  Evidence for the pathway: by sequence model

Pathway: iron-sulfur cluster biosynthesis (cofactor biosynthesis) in Salmonella paratyphi B (strain ATCC BAA-1250 / SPB7).
